Disease: Sudden sensorineural hearing loss
KEGG disease H01704
Category: Nervous system disease

Sudden sensorineural hearing loss (SSNHL) is defined as a loss of hearing of 30 dB or more over at least three contiguous frequencies. Usually, symptoms present unilaterally and suddenly within 24-72 h. As the majority of patients (30-65 %) with unilateral sudden SNHL report spontaneous recovery within 2 weeks, unilateral disease is mostly regarded as a benign condition. Prognosis for recovery is dependent on a number of factors, including patient age, presence of vertigo at onset, degree of hearing loss, and time between onset of hearing loss and treatment. The pathology of sudden SNHL remains unclear. However, a series of factors, including viral infections, microcirculatory disorders, autoimmune disorders, and labyrinthine hemorrhage, have been proposed as causative factors. Different treatment regimens like antioxidants, corticosteroids, vasodilators, hyperbaric oxygen (HBO), or carbogen therapy have been described. Among these approaches, steroid treatment is the most common.

Classification
* Human diseases in ICD-11 classification > 10 Diseases of the ear or mastoid process > Disorders with hearing impairment > AB51  Acquired hearing impairment

Cross-references
* ICD-11: AB51.1
* MeSH: D003639

References
* Ergun Tasdoven G et al. The place of hyperbaric oxygen therapy and ozone therapy in sudden hearing loss. Braz J Otorhinolaryngol 83:457-463 (2017) doi:10.1016/j.bjorl.2016.06.002
* Lamm H et al. Concurrent hyperbaric oxygen therapy and intratympanic steroid application as salvage therapy after severe sudden sensorineural hearing loss. Clin Case Rep 4:287-93 (2016) doi:10.1002/ccr3.510
* Arjun D et al. Sudden Sensorineural Hearing Loss; Prognostic Factors. Iran J Otorhinolaryngol 27:355-9 (2015) doi:10.22038/IJORL.2015.4782
* Li FJ et al. Clinical Study on 136 Children with Sudden Sensorineural Hearing Loss. Chin Med J (Engl) 129:946-52 (2016) doi:10.4103/0366-6999.179791
